Chlorine
Homo sapiens, Comparative Toxicogenomics Database, MeSH D002713

Chlorine results in increased expression of protein:
- CAT, CLU, HMOX2, HSPD1, TNFRSF1A (PMID 35065218)

Chlorine results in decreased secretion of protein:
- CCL2, CXCL8, IL6, MMP9 (PMID 35065218)

Chlorine results in increased expression of protein modified form:
- TP53 (PMID 35065218)

Interactions in context:
- [[Chlorine co-treated with Diazinon] results in increased abundance of diazoxon] which results in decreased activity of ACHE protein (PMID 34374289)
- APOA1 protein binds to Chlorine (PMID 33861588)
- [MPO protein binds to and results in increased oxidation of APOA1 protein] promotes the reaction [APOA1 protein binds to Chlorine] (PMID 33861588)
- [MPO protein promotes the reaction [APOA1 protein binds to Chlorine]] which results in decreased activity of LCAT protein (PMID 33861588)
- Acetylcysteine inhibits the reaction [Chlorine results in increased expression of CAT protein] (PMID 35065218)
- Acetylcysteine inhibits the reaction [Chlorine results in decreased secretion of CCL2 protein] (PMID 35065218)
- CFTR protein results in increased transport of Chlorine (PMID 21765217)
- Acetylcysteine promotes the reaction [Chlorine results in increased expression of CLU protein] (PMID 35065218)
- Acetylcysteine inhibits the reaction [Chlorine results in decreased secretion of CXCL8 protein] (PMID 35065218)
- Acetylcysteine inhibits the reaction [Chlorine results in increased expression of HSPD1 protein] (PMID 35065218)
- Acetylcysteine inhibits the reaction [Chlorine results in decreased secretion of IL6 protein] (PMID 35065218)
- Acetylcysteine inhibits the reaction [Chlorine results in decreased secretion of MMP9 protein] (PMID 35065218)
- MPO protein promotes the reaction [chlorodimedone binds to Chlorine] (PMID 31288001)
- Phenolsulfonphthalein promotes the reaction [MPO protein promotes the reaction [chlorodimedone binds to Chlorine]] (PMID 31288001)
- NGB protein affects the abundance of Chlorine (PMID 19154338)
- [Chlorine co-treated with perfluorodecanoic acid] inhibits the reaction [SLC22A12 protein results in increased import of Uric Acid] (PMID 20639259)
- [Chlorine co-treated with perfluoro-n-heptanoic acid] inhibits the reaction [SLC22A12 protein results in increased import of Uric Acid] (PMID 20639259)
- [Chlorine co-treated with perfluoro-n-nonanoic acid] inhibits the reaction [SLC22A12 protein results in increased import of Uric Acid] (PMID 20639259)
- [Chlorine co-treated with perfluorooctanoic acid] inhibits the reaction [SLC22A12 protein results in increased import of Uric Acid] (PMID 20639259)
- Chlorine inhibits the reaction [SLC22A12 protein results in increased import of perfluorooctanoic acid] (PMID 20639259)
- Chlorine inhibits the reaction [SLC22A12 protein results in increased import of Uric Acid] (PMID 20639259)
- Acetylcysteine promotes the reaction [Chlorine results in increased expression of TP53 protein modified form] (PMID 35065218)

Effects on cell and tissue processes:
- [Niclosamide co-treated with [[2,2',2''-terpyridine binds to Palladium binds to Chlorine] which binds to Saccharin]] results in increased activation of cysteine-type endopeptidase activity involved in apoptotic process, in MCF-7 Cells, Neoplastic Stem Cells (PMID 26234907)
- [[Niclosamide co-treated with [[2,2',2''-terpyridine binds to Palladium binds to Chlorine] which binds to Saccharin]] results in increased activation of cysteine-type endopeptidase activity involved in apoptotic process] which results in increased cleavage of KRT18 protein, in MCF-7 Cells, Neoplastic Stem Cells (PMID 26234907)
- [[2,2',2''-terpyridine binds to Palladium binds to Chlorine] which binds to Saccharin] which results in increased apoptotic chromosome condensation, in MCF-7 Cells, Neoplastic Stem Cells (PMID 26234907)
- Niclosamide promotes the reaction [[[2,2',2''-terpyridine binds to Palladium binds to Chlorine] which binds to Saccharin] which results in increased apoptotic chromosome condensation], in MCF-7 Cells, Neoplastic Stem Cells (PMID 26234907)
- [MPO protein promotes the reaction [APOA1 protein binds to Chlorine]] which results in decreased cholesterol efflux, in Plasma (PMID 33861588)
- Acetylcysteine inhibits the reaction [Chlorine results in increased negative regulation of cell migration], in A549 Cells (PMID 35065218)
- Chlorine results in increased negative regulation of cell migration, in A549 Cells (PMID 35065218)
- [[2,2',2''-terpyridine binds to Palladium binds to Chlorine] which binds to Saccharin] which results in increased positive regulation of cell death, in MCF-7 Cells, Neoplastic Stem Cells (PMID 26234907)
- Niclosamide promotes the reaction [[[2,2',2''-terpyridine binds to Palladium binds to Chlorine] which binds to Saccharin] which results in increased positive regulation of cell death], in MCF-7 Cells, Neoplastic Stem Cells (PMID 26234907)
- Acetylcysteine inhibits the reaction [Chlorine results in increased positive regulation of execution phase of apoptosis], in A549 Cells (PMID 35065218)
- Chlorine results in increased positive regulation of execution phase of apoptosis, in A549 Cells (PMID 35065218)
- Chlorine results in increased positive regulation of necrotic cell death, in A549 Cells (PMID 35065218)
- Acetylcysteine inhibits the reaction [Chlorine results in increased regulation of cytolysis], in A549 Cells (PMID 35065218)
- Chlorine results in increased regulation of cytolysis, in A549 Cells (PMID 35065218)
